Glycerophospholipid Metabolism in Shigella boydii Sb227 (part 2 of 2)
Subsystem of iSBO_1134, a genome-scale metabolic model of Shigella boydii Sb227. It holds 246 reactions and 23 genes.

reaction | equation | compartment | EC | gene rule | PMID
2-acyl-glycerophospho-ethanolamine acyltransferase (n-C18:1) | 2-Acyl-sn-glycero-3-phosphoethanolamine (n-C18:1) + ATP + Octadecenoate (n-C18:1) -> AMP + Phosphatidylethanolamine (dioctadec-11-enoyl, n-C18:1) + Diphosphate | cytosol | - | aas [SBO_2728] | -
2-acyl-glycerophospho-glycerol acyltransferase (n-C18:1) | 2-Acyl-sn-glycero-3-phosphoglycerol (n-C18:1) + ATP + Octadecenoate (n-C18:1) -> AMP + Phosphatidylglycerol (dioctadec-11-enoyl, n-C18:1) + Diphosphate | cytosol | - | aas [SBO_2728] | -
Aldose reductase (acetol) | Acetol cytosol + H+ + NADH -> (R)-Propane-1,2-diol + NAD+ | cytosol | - | gldA [SBO_3965] | -
Glycerophosphodiester phosphodiesterase (Glycerophosphocholine) | Sn-Glycero-3-phosphocholine + H2O -> Choline + Glycerol 3-phosphate + H+ | cytosol | 3.1.4.46, 3.1.4.2 | ugpQ [SBO_3445] | -
Glycerophosphodiester phosphodiesterase (Glycerophosphocholine) | Sn-Glycero-3-phosphocholine + H2O -> Choline + Glycerol 3-phosphate + H+ | periplasm | 3.1.4.46, 3.1.4.2 | glpQ [SBO_2055] | -
Glycerophosphodiester phosphodiesterase (Glycerophosphoserine) | Glycerophosphoserine + H2O -> Glycerol 3-phosphate + H+ + L-Serine | cytosol | 3.1.4.46 | ugpQ [SBO_3445] | -
Glycerophosphodiester phosphodiesterase (Glycerophosphoserine) | Glycerophosphoserine + H2O -> Glycerol 3-phosphate + H+ + L-Serine | periplasm | 3.1.4.46 | glpQ [SBO_2055] | -
Glycerophosphodiester phosphodiesterase (Glycerophosphoinositol) | Sn-Glycero-3-phospho-1-inositol + H2O -> Glycerol 3-phosphate + H+ + Myo-Inositol | cytosol | 3.1.4.44 | ugpQ [SBO_3445] | -
Glycerophosphodiester phosphodiesterase (Glycerophosphoinositol) | Sn-Glycero-3-phospho-1-inositol + H2O -> Glycerol 3-phosphate + H+ + Myo-Inositol | periplasm | 3.1.4.44 | glpQ [SBO_2055] | -
Lysophospholipase L2 (2-acylglycerophosphotidate, n-C16:0) | 2-hexadecanoyl-sn-glycerol 3-phosphate + H2O -> Glycerol 3-phosphate + 2 H+ + Hexadecanoate (n-C16:0) | cytosol | 3.1.1.5 | pldB [SBO_3837] | -
Lysophospholipase L2 (2-acylglycerophosphotidate, n-C16:1) | 2-hexadec-9-enoyl-sn-glycerol 3-phosphate + H2O -> Glycerol 3-phosphate + 2 H+ + Hexadecenoate (n-C16:1) | cytosol | - | pldB [SBO_3837] | -
Lysophospholipase L2 (2-acylglycerophosphotidate, n-C18:0) | 2-octadecanoyl-sn-glycerol 3-phosphate + H2O -> Glycerol 3-phosphate + 2 H+ + Octadecanoate (n-C18:0) | cytosol | 3.1.1.5 | pldB [SBO_3837] | -
Lysophospholipase L2 (2-acylglycerophosphotidate, n-C18:1) | 2-octadec-11-enoyl-sn-glycerol 3-phosphate + H2O -> Glycerol 3-phosphate + 2 H+ + Octadecenoate (n-C18:1) | cytosol | - | pldB [SBO_3837] | -
Lysophospholipase L2 (2-acylglycerophosphoethanolamine, n-C12:0) | 2-Acyl-sn-glycero-3-phosphoethanolamine (n-C12:0) + H2O -> Dodecanoate (n-C12:0) + Sn-Glycero-3-phosphoethanolamine + H+ | cytosol | - | pldB [SBO_3837] | -
Lysophospholipase L2 (2-acylglycerophosphoethanolamine, n-C14:0) | 2-Acyl-sn-glycero-3-phosphoethanolamine (n-C14:0) + H2O -> Sn-Glycero-3-phosphoethanolamine + H+ + Tetradecanoate (n-C14:0) | cytosol | - | pldB [SBO_3837] | -
Lysophospholipase L2 (2-acylglycerophosphoethanolamine, n-C14:1) | 2-Acyl-sn-glycero-3-phosphoethanolamine (n-C14:1) + H2O -> Sn-Glycero-3-phosphoethanolamine + H+ + Tetradecenoate (n-C14:1) | cytosol | - | pldB [SBO_3837] | -
Lysophospholipase L2 (2-acylglycerophosphoethanolamine, n-C16:0) | 2-Acyl-sn-glycero-3-phosphoethanolamine (n-C16:0) + H2O -> Sn-Glycero-3-phosphoethanolamine + H+ + Hexadecanoate (n-C16:0) | cytosol | 3.1.1.5 | pldB [SBO_3837] | -
Lysophospholipase L2 (2-acylglycerophosphoethanolamine, n-C16:1) | 2-Acyl-sn-glycero-3-phosphoethanolamine (n-C16:1) + H2O -> Sn-Glycero-3-phosphoethanolamine + H+ + Hexadecenoate (n-C16:1) | cytosol | - | pldB [SBO_3837] | -
Lysophospholipase L2 (2-acylglycerophosphoethanolamine, n-C18:0) | 2-Acyl-sn-glycero-3-phosphoethanolamine (n-C18:0) + H2O -> Sn-Glycero-3-phosphoethanolamine + H+ + Octadecanoate (n-C18:0) | cytosol | 3.1.1.5 | pldB [SBO_3837] | -
Lysophospholipase L2 (2-acylglycerophosphoethanolamine, n-C18:1) | 2-Acyl-sn-glycero-3-phosphoethanolamine (n-C18:1) + H2O -> Sn-Glycero-3-phosphoethanolamine + H+ + Octadecenoate (n-C18:1) | cytosol | - | pldB [SBO_3837] | -
Lysophospholipase L2 (2-acylglycerophosphoglycerol, n-C12:0) | 2-Acyl-sn-glycero-3-phosphoglycerol (n-C12:0) + H2O -> Dodecanoate (n-C12:0) + Glycerophosphoglycerol + H+ | cytosol | - | pldB [SBO_3837] | -
Lysophospholipase L2 (2-acylglycerophosphoglycerol, n-C14:0) | 2-Acyl-sn-glycero-3-phosphoglycerol (n-C14:0) + H2O -> Glycerophosphoglycerol + H+ + Tetradecanoate (n-C14:0) | cytosol | - | pldB [SBO_3837] | -
Lysophospholipase L2 (2-acylglycerophosphoglycerol, n-C14:1) | 2-Acyl-sn-glycero-3-phosphoglycerol (n-C14:1) + H2O -> Glycerophosphoglycerol + H+ + Tetradecenoate (n-C14:1) | cytosol | - | pldB [SBO_3837] | -
Lysophospholipase L2 (2-acylglycerophosphoglycerol, n-C16:0) | 2-Acyl-sn-glycero-3-phosphoglycerol (n-C16:0) + H2O -> Glycerophosphoglycerol + H+ + Hexadecanoate (n-C16:0) | cytosol | - | pldB [SBO_3837] | -
Lysophospholipase L2 (2-acylglycerophosphoglycerol, n-C16:1) | 2-Acyl-sn-glycero-3-phosphoglycerol (n-C16:1) + H2O -> Glycerophosphoglycerol + H+ + Hexadecenoate (n-C16:1) | cytosol | - | pldB [SBO_3837] | -
Lysophospholipase L2 (2-acylglycerophosphoglycerol, n-C18:0) | 2-Acyl-sn-glycero-3-phosphoglycerol (n-C18:0) + H2O -> Glycerophosphoglycerol + H+ + Octadecanoate (n-C18:0) | cytosol | - | pldB [SBO_3837] | -
Lysophospholipase L2 (2-acylglycerophosphoglycerol, n-C18:1) | 2-Acyl-sn-glycero-3-phosphoglycerol (n-C18:1) + H2O -> Glycerophosphoglycerol + H+ + Octadecenoate (n-C18:1) | cytosol | - | pldB [SBO_3837] | -
Lysophospholipase L2 (2-acylglycerophosphotidate, n-C12:0) | 2-dodecanoyl-sn-glycerol 3-phosphate + H2O -> Dodecanoate (n-C12:0) + Glycerol 3-phosphate + 2 H+ | cytosol | 3.1.1.5 | pldB [SBO_3837] | -
Lysophospholipase L2 (2-acylglycerophosphotidate, n-C14:0) | 2-tetradecanoyl-sn-glycerol 3-phosphate + H2O -> Glycerol 3-phosphate + 2 H+ + Tetradecanoate (n-C14:0) | cytosol | 3.1.1.5 | pldB [SBO_3837] | -
Lysophospholipase L2 (2-acylglycerophosphotidate, n-C14:1) | 2-tetradec-7-enoyl-sn-glycerol 3-phosphate + H2O -> Glycerol 3-phosphate + 2 H+ + Tetradecenoate (n-C14:1) | cytosol | 3.1.1.5 | pldB [SBO_3837] | -
Phospholipase A1 (phosphatidylethanolamine, n-C12:0) (periplasm) | H2O + Phosphatidylethanolamine (didodecanoyl, n-C12:0) -> 2-Acyl-sn-glycero-3-phosphoethanolamine (n-C12:0) + Dodecanoate (n-C12:0) + H+ | periplasm | - | pldA [SBO_3833] | -
Phospholipase A1 (phosphatidylethanolamine, n-C14:0) (periplasm) | H2O + Phosphatidylethanolamine (ditetradecanoyl, n-C14:0) -> 2-Acyl-sn-glycero-3-phosphoethanolamine (n-C14:0) + H+ + Tetradecanoate (n-C14:0) | periplasm | - | pldA [SBO_3833] | -
Phospholipase A1 (phosphatidylethanolamine, n-C14:1) (periplasm) | H2O + Phosphatidylethanolamine (ditetradec-7-enoyl, n-C14:1) -> 2-Acyl-sn-glycero-3-phosphoethanolamine (n-C14:1) + H+ + Tetradecenoate (n-C14:1) | periplasm | - | pldA [SBO_3833] | -
Phospholipase A1 (phosphatidylethanolamine, n-C16:0) (periplasm) | H2O + Phosphatidylethanolamine (dihexadecanoyl, n-C16:0) -> 2-Acyl-sn-glycero-3-phosphoethanolamine (n-C16:0) + H+ + Hexadecanoate (n-C16:0) | periplasm | 3.1.1.32 | pldA [SBO_3833] | -
Phospholipase A1 (phosphatidylethanolamine, n-C16:1) (periplasm) | H2O + Phosphatidylethanolamine (dihexadec-9enoyl, n-C16:1) -> 2-Acyl-sn-glycero-3-phosphoethanolamine (n-C16:1) + H+ + Hexadecenoate (n-C16:1) | periplasm | - | pldA [SBO_3833] | -
Phospholipase A1 (phosphatidylethanolamine, n-C18:0) (periplasm) | H2O + Phosphatidylethanolamine (dioctadecanoyl, n-C18:0) -> 2-Acyl-sn-glycero-3-phosphoethanolamine (n-C18:0) + H+ + Octadecanoate (n-C18:0) | periplasm | 3.1.1.32 | pldA [SBO_3833] | -
Phospholipase A1 (phosphatidylethanolamine, n-C18:1) (periplasm) | H2O + Phosphatidylethanolamine (dioctadec-11-enoyl, n-C18:1) -> 2-Acyl-sn-glycero-3-phosphoethanolamine (n-C18:1) + H+ + Octadecenoate (n-C18:1) | periplasm | - | pldA [SBO_3833] | -
Phospholipase A2 (phosphatidylethanolamine, n-C12:0) (periplasm) | H2O + Phosphatidylethanolamine (didodecanoyl, n-C12:0) -> 1-Acyl-sn-glycero-3-phosphoethanolamine (n-C12:0) + Dodecanoate (n-C12:0) + H+ | periplasm | - | pldA [SBO_3833] | -
Lysophospholipase L1 (2-acylglycerophosphoethanolamine, n-C12:0) (periplasm) | 1-Acyl-sn-glycero-3-phosphoethanolamine (n-C12:0) + H2O -> Dodecanoate (n-C12:0) + Sn-Glycero-3-phosphoethanolamine + H+ | periplasm | - | tesA [SBO_0397] | -
Glycerophosphodiester phosphodiesterase (Glycerophosphoethanolamine) | Sn-Glycero-3-phosphoethanolamine + H2O -> Ethanolamine + Glycerol 3-phosphate + H+ | periplasm | 3.1.4.46, 3.1.4.2 | glpQ [SBO_2055] | -
Phospholipase A2 (phosphatidylethanolamine, n-C14:0) (periplasm) | H2O + Phosphatidylethanolamine (ditetradecanoyl, n-C14:0) -> 1-Acyl-sn-glycero-3-phosphoethanolamine (n-C14:0) + H+ + Tetradecanoate (n-C14:0) | periplasm | - | pldA [SBO_3833] | -
Lysophospholipase L1 (2-acylglycerophosphoethanolamine, n-C14:0) (periplasm) | 1-Acyl-sn-glycero-3-phosphoethanolamine (n-C14:0) + H2O -> Sn-Glycero-3-phosphoethanolamine + H+ + Tetradecanoate (n-C14:0) | periplasm | - | tesA [SBO_0397] | -
Phospholipase A2 (phosphatidylethanolamine, n-C14:1) (periplasm) | H2O + Phosphatidylethanolamine (ditetradec-7-enoyl, n-C14:1) -> 1-Acyl-sn-glycero-3-phosphoethanolamine (n-C14:1) + H+ + Tetradecenoate (n-C14:1) | periplasm | - | pldA [SBO_3833] | -
Lysophospholipase L1 (2-acylglycerophosphoethanolamine, n-C14:1) (periplasm) | 1-Acyl-sn-glycero-3-phosphoethanolamine (n-C14:1) + H2O -> Sn-Glycero-3-phosphoethanolamine + H+ + Tetradecenoate (n-C14:1) | periplasm | - | tesA [SBO_0397] | -
Phospholipase A2 (phosphatidylethanolamine, n-C16:0) (periplasm) | H2O + Phosphatidylethanolamine (dihexadecanoyl, n-C16:0) -> 1-Acyl-sn-glycero-3-phosphoethanolamine (n-C16:0) + H+ + Hexadecanoate (n-C16:0) | periplasm | - | pldA [SBO_3833] | -
Lysophospholipase L1 (2-acylglycerophosphoethanolamine, n-C16:0) (periplasm) | 1-Acyl-sn-glycero-3-phosphoethanolamine (n-C16:0) + H2O -> Sn-Glycero-3-phosphoethanolamine + H+ + Hexadecanoate (n-C16:0) | periplasm | - | tesA [SBO_0397] | -
Phospholipase A2 (phosphatidylethanolamine, n-C16:1) (periplasm) | H2O + Phosphatidylethanolamine (dihexadec-9enoyl, n-C16:1) -> 1-Acyl-sn-glycero-3-phosphoethanolamine (n-C16:1) + H+ + Hexadecenoate (n-C16:1) | periplasm | - | pldA [SBO_3833] | -
Lysophospholipase L1 (2-acylglycerophosphoethanolamine, n-C16:1) (periplasm) | 1-Acyl-sn-glycero-3-phosphoethanolamine (n-C16:1) + H2O -> Sn-Glycero-3-phosphoethanolamine + H+ + Hexadecenoate (n-C16:1) | periplasm | - | tesA [SBO_0397] | -
Phospholipase A2 (phosphatidylethanolamine, n-C18:0) (periplasm) | H2O + Phosphatidylethanolamine (dioctadecanoyl, n-C18:0) -> 1-Acyl-sn-glycero-3-phosphoethanolamine (n-C18:0) + H+ + Octadecanoate (n-C18:0) | periplasm | - | pldA [SBO_3833] | -
Lysophospholipase L1 (2-acylglycerophosphoethanolamine, n-C18:0) (periplasm) | 1-Acyl-sn-glycero-3-phosphoethanolamine (n-C18:0) + H2O -> Sn-Glycero-3-phosphoethanolamine + H+ + Octadecanoate (n-C18:0) | periplasm | - | tesA [SBO_0397] | -
Phospholipase A2 (phosphatidylethanolamine, n-C18:1) (periplasm) | H2O + Phosphatidylethanolamine (dioctadec-11-enoyl, n-C18:1) -> 1-Acyl-sn-glycero-3-phosphoethanolamine (n-C18:1) + H+ + Octadecenoate (n-C18:1) | periplasm | - | pldA [SBO_3833] | -
Lysophospholipase L1 (2-acylglycerophosphoethanolamine, n-C18:1) (periplasm) | 1-Acyl-sn-glycero-3-phosphoethanolamine (n-C18:1) + H2O -> Sn-Glycero-3-phosphoethanolamine + H+ + Octadecenoate (n-C18:1) | periplasm | - | tesA [SBO_0397] | -
Phosphatidylglycerol phosphate phosphatase (periplasm, n-C14:0) | H2O + Phosphatidylglycerophosphate (didodecanoyl, n-C12:0) -> Phosphatidylglycerol (didodecanoyl, n-C12:0) + Phosphate | periplasm | 3.1.3.27 | pgpA [SBO_0312] or pgpB [SBO_1786] | -
Cardiolipin synthase (periplasmic, n-C12:0) | 2 Phosphatidylglycerol (didodecanoyl, n-C12:0) <-> Cardiolipin (tetradodecanoyl, n-C12:0) + Glycerol | periplasm | - | cls [SBO_1818] | -
Cardiolipin hydrolase (periplasm, n-C12:0) | Cardiolipin (tetradodecanoyl, n-C12:0) + H2O -> H+ + 1,2-didodecanoyl-sn-glycerol 3-phosphate + Phosphatidylglycerol (didodecanoyl, n-C12:0) | periplasm | - | - | -
Phospholipase A1 (phosphatidate, n-C12:0) (periplasm) | H2O + 1,2-didodecanoyl-sn-glycerol 3-phosphate -> 2-dodecanoyl-sn-glycerol 3-phosphate + Dodecanoate (n-C12:0) | periplasm | 3.1.1.32 | pldA [SBO_3833] | -
Phosphatidate phosphatase (periplasmic, n-C12:0) | H2O + 1,2-didodecanoyl-sn-glycerol 3-phosphate -> 1,2-Diacyl-sn-glycerol (didodecanoyl, n-C12:0) + Phosphate | periplasm | - | pgpB [SBO_1786] | -
Phospholipase A2 (phosphatidate, n-C12:0) (periplasm) | H2O + 1,2-didodecanoyl-sn-glycerol 3-phosphate -> 1-dodecanoyl-sn-glycerol 3-phosphate + Dodecanoate (n-C12:0) + H+ | periplasm | 3.1.1.4 | pldA [SBO_3833] | -
Lysophospholipase L1 (2-acylglycerophosphotidate, n-C12:0) (periplasm) | 1-dodecanoyl-sn-glycerol 3-phosphate + H2O -> Dodecanoate (n-C12:0) + Glycerol 3-phosphate + H+ | periplasm | 3.1.1.5 | tesA [SBO_0397] | -
Phospholipase A1 (phosphatidylglycerol, n-C12:0) (periplasm) | H2O + Phosphatidylglycerol (didodecanoyl, n-C12:0) -> 2-Acyl-sn-glycero-3-phosphoglycerol (n-C12:0) + Dodecanoate (n-C12:0) + H+ | periplasm | - | pldA [SBO_3833] | -
Phospholipase A2 (phosphatidylglycerol, n-C12:0) (periplasm) | H2O + Phosphatidylglycerol (didodecanoyl, n-C12:0) -> 1-Acyl-sn-glycero-3-phosphoglycerol (n-C12:0) + Dodecanoate (n-C12:0) + H+ | periplasm | - | pldA [SBO_3833] | -
Lysophospholipase L1 (2-acylglycerophosphoglycerol, n-C12:0) (periplasm) | 1-Acyl-sn-glycero-3-phosphoglycerol (n-C12:0) + H2O -> Dodecanoate (n-C12:0) + Glycerophosphoglycerol + H+ | periplasm | - | tesA [SBO_0397] | -
Glycerophosphodiester phosphodiesterase (Glycerophosphoglycerol) | Glycerophosphoglycerol + H2O -> Glycerol 3-phosphate + Glycerol + H+ | periplasm | 3.1.4.46 | glpQ [SBO_2055] | -
Cardiolipin synthase (periplasmic, n-C14:0) | 2 Phosphatidylglycerol (ditetradecanoyl, n-C14:0) <-> Cardiolipin (tetratetradecanoyl, n-C14:0) + Glycerol | periplasm | - | cls [SBO_1818] | -
Cardiolipin hydrolase (periplasm, n-C14:0) | Cardiolipin (tetratetradecanoyl, n-C14:0) + H2O -> H+ + 1,2-ditetradecanoyl-sn-glycerol 3-phosphate + Phosphatidylglycerol (ditetradecanoyl, n-C14:0) | periplasm | - | - | -
Phospholipase A1 (phosphatidate, n-C14:0) (periplasm) | H2O + 1,2-ditetradecanoyl-sn-glycerol 3-phosphate -> 2-tetradecanoyl-sn-glycerol 3-phosphate + Tetradecanoate (n-C14:0) | periplasm | 3.1.1.32 | pldA [SBO_3833] | -
Phosphatidate phosphatase (periplasmic, n-C14:0) | H2O + 1,2-ditetradecanoyl-sn-glycerol 3-phosphate -> 1,2-Diacyl-sn-glycerol (ditetradecanoyl, n-C14:0) + Phosphate | periplasm | - | pgpB [SBO_1786] | -
Phospholipase A2 (phosphatidate, n-C14:0) (periplasm) | H2O + 1,2-ditetradecanoyl-sn-glycerol 3-phosphate -> 1-tetradecanoyl-sn-glycerol 3-phosphate + H+ + Tetradecanoate (n-C14:0) | periplasm | 3.1.1.4 | pldA [SBO_3833] | -
Lysophospholipase L1 (2-acylglycerophosphotidate, n-C14:0) (periplasm) | 1-tetradecanoyl-sn-glycerol 3-phosphate + H2O -> Glycerol 3-phosphate + H+ + Tetradecanoate (n-C14:0) | periplasm | 3.1.1.5 | tesA [SBO_0397] | -
Phospholipase A1 (phosphatidylglycerol, n-C14:0) (periplasm) | H2O + Phosphatidylglycerol (ditetradecanoyl, n-C14:0) -> 2-Acyl-sn-glycero-3-phosphoglycerol (n-C14:0) + H+ + Tetradecanoate (n-C14:0) | periplasm | - | pldA [SBO_3833] | -
Phospholipase A2 (phosphatidylglycerol, n-C14:0) (periplasm) | H2O + Phosphatidylglycerol (ditetradecanoyl, n-C14:0) -> 1-Acyl-sn-glycero-3-phosphoglycerol (n-C14:0) + H+ + Tetradecanoate (n-C14:0) | periplasm | - | pldA [SBO_3833] | -
Lysophospholipase L1 (2-acylglycerophosphoglycerol, n-C14:0) (periplasm) | 1-Acyl-sn-glycero-3-phosphoglycerol (n-C14:0) + H2O -> Glycerophosphoglycerol + H+ + Tetradecanoate (n-C14:0) | periplasm | - | tesA [SBO_0397] | -
Cardiolipin synthase (periplasmic, n-C14:1) | 2 Phosphatidylglycerol (ditetradec-7-enoyl, n-C14:1) <-> Cardiolipin (tetratetradec-7-enoyl, n-C14:1) + Glycerol | periplasm | - | cls [SBO_1818] | -
Cardiolipin hydrolase (periplasm, n-C14:1) | Cardiolipin (tetratetradec-7-enoyl, n-C14:1) + H2O -> H+ + 1,2-ditetradec-7-enoyl-sn-glycerol 3-phosphate + Phosphatidylglycerol (ditetradec-7-enoyl, n-C14:1) | periplasm | - | - | -
Phospholipase A1 (phosphatidate, n-C14:1) (periplasm) | H2O + 1,2-ditetradec-7-enoyl-sn-glycerol 3-phosphate -> 2-tetradec-7-enoyl-sn-glycerol 3-phosphate + Tetradecenoate (n-C14:1) | periplasm | 3.1.1.32 | pldA [SBO_3833] | -
Phosphatidate phosphatase (periplasmic, n-C14:1) | H2O + 1,2-ditetradec-7-enoyl-sn-glycerol 3-phosphate -> 1,2-Diacyl-sn-glycerol (ditetradec-7-enoyl, n-C14:1) + Phosphate | periplasm | - | pgpB [SBO_1786] | -
Phospholipase A2 (phosphatidate, n-C14:1) (periplasm) | H2O + 1,2-ditetradec-7-enoyl-sn-glycerol 3-phosphate -> 1-tetradec-7-enoyl-sn-glycerol 3-phosphate + H+ + Tetradecenoate (n-C14:1) | periplasm | 3.1.1.4 | pldA [SBO_3833] | -
Lysophospholipase L1 (2-acylglycerophosphotidate, n-C14:1) (periplasm) | 1-tetradec-7-enoyl-sn-glycerol 3-phosphate + H2O -> Glycerol 3-phosphate + H+ + Tetradecenoate (n-C14:1) | periplasm | 3.1.1.5 | tesA [SBO_0397] | -
Phospholipase A1 (phosphatidylglycerol, n-C14:1) (periplasm) | H2O + Phosphatidylglycerol (ditetradec-7-enoyl, n-C14:1) -> 2-Acyl-sn-glycero-3-phosphoglycerol (n-C14:1) + H+ + Tetradecenoate (n-C14:1) | periplasm | - | pldA [SBO_3833] | -
Phospholipase A2 (phosphatidylglycerol, n-C14:1) (periplasm) | H2O + Phosphatidylglycerol (ditetradec-7-enoyl, n-C14:1) -> 1-Acyl-sn-glycero-3-phosphoglycerol (n-C14:1) + H+ + Tetradecenoate (n-C14:1) | periplasm | - | pldA [SBO_3833] | -
Lysophospholipase L1 (2-acylglycerophosphoglycerol, n-C14:1) (periplasm) | 1-Acyl-sn-glycero-3-phosphoglycerol (n-C14:1) + H2O -> Glycerophosphoglycerol + H+ + Tetradecenoate (n-C14:1) | periplasm | - | tesA [SBO_0397] | -
Cardiolipin synthase (periplasmic, n-C16:0) | 2 Phosphatidylglycerol (dihexadecanoyl, n-C16:0) <-> Cardiolipin (tetrahexadecanoyl, n-C16:0) + Glycerol | periplasm | - | cls [SBO_1818] | -
Cardiolipin hydrolase (periplasm, n-C16:0) | Cardiolipin (tetrahexadecanoyl, n-C16:0) + H2O -> H+ + 1,2-dihexadecanoyl-sn-glycerol 3-phosphate + Phosphatidylglycerol (dihexadecanoyl, n-C16:0) | periplasm | - | - | -
Phospholipase A1 (phosphatidate, n-C16:0) (periplasm) | H2O + 1,2-dihexadecanoyl-sn-glycerol 3-phosphate -> 2-hexadecanoyl-sn-glycerol 3-phosphate + Hexadecanoate (n-C16:0) | periplasm | 3.1.1.32 | pldA [SBO_3833] | -
Phosphatidate phosphatase (periplasmic, n-C16:0) | H2O + 1,2-dihexadecanoyl-sn-glycerol 3-phosphate -> 1,2-Diacyl-sn-glycerol (dihexadecanoyl, n-C16:0) + Phosphate | periplasm | 3.1.3.4 | pgpB [SBO_1786] | -
Phospholipase A2 (phosphatidate, n-C16:0) (periplasm) | H2O + 1,2-dihexadecanoyl-sn-glycerol 3-phosphate -> 1-hexadecanoyl-sn-glycerol 3-phosphate + H+ + Hexadecanoate (n-C16:0) | periplasm | 3.1.1.4 | pldA [SBO_3833] | -
Lysophospholipase L1 (2-acylglycerophosphotidate, n-C16:0) (periplasm) | 1-hexadecanoyl-sn-glycerol 3-phosphate + H2O -> Glycerol 3-phosphate + H+ + Hexadecanoate (n-C16:0) | periplasm | 3.1.1.5 | tesA [SBO_0397] | -
Phospholipase A1 (phosphatidylglycerol, n-C16:0) (periplasm) | H2O + Phosphatidylglycerol (dihexadecanoyl, n-C16:0) -> 2-Acyl-sn-glycero-3-phosphoglycerol (n-C16:0) + H+ + Hexadecanoate (n-C16:0) | periplasm | - | pldA [SBO_3833] | -
Phospholipase A2 (phosphatidylglycerol, n-C16:0) (periplasm) | H2O + Phosphatidylglycerol (dihexadecanoyl, n-C16:0) -> 1-Acyl-sn-glycero-3-phosphoglycerol (n-C16:0) + H+ + Hexadecanoate (n-C16:0) | periplasm | - | pldA [SBO_3833] | -
Lysophospholipase L1 (2-acylglycerophosphoglycerol, n-C16:0) (periplasm) | 1-Acyl-sn-glycero-3-phosphoglycerol (n-C16:0) + H2O -> Glycerophosphoglycerol + H+ + Hexadecanoate (n-C16:0) | periplasm | - | tesA [SBO_0397] | -
Cardiolipin synthase (periplasmic, n-C16:1) | 2 Phosphatidylglycerol (dihexadec-9-enoyl, n-C16:1) <-> Cardiolipin (tetrahexadec-9-enoyl, n-C16:1) + Glycerol | periplasm | - | cls [SBO_1818] | -
Cardiolipin hydrolase (periplasm, n-C16:1) | Cardiolipin (tetrahexadec-9-enoyl, n-C16:1) + H2O -> H+ + 1,2-dihexadec-9-enoyl-sn-glycerol 3-phosphate + Phosphatidylglycerol (dihexadec-9-enoyl, n-C16:1) | periplasm | - | - | -
Phospholipase A1 (phosphatidate, n-C16:1) (periplasm) | H2O + 1,2-dihexadec-9-enoyl-sn-glycerol 3-phosphate -> 2-hexadec-9-enoyl-sn-glycerol 3-phosphate + Hexadecenoate (n-C16:1) | periplasm | - | pldA [SBO_3833] | -
Phosphatidate phosphatase (periplasmic, n-C16:1) | H2O + 1,2-dihexadec-9-enoyl-sn-glycerol 3-phosphate -> 1,2-Diacyl-sn-glycerol (dihexadec-9-enoyl, n-C16:1) + Phosphate | periplasm | - | pgpB [SBO_1786] | -
Phospholipase A2 (phosphatidate, n-C16:1) (periplasm) | H2O + 1,2-dihexadec-9-enoyl-sn-glycerol 3-phosphate -> 1-hexadec-9-enoyl-sn-glycerol 3-phosphate + H+ + Hexadecenoate (n-C16:1) | periplasm | - | pldA [SBO_3833] | -
Lysophospholipase L1 (2-acylglycerophosphotidate, n-C16:1) (periplasm) | 1-hexadec-9-enoyl-sn-glycerol 3-phosphate + H2O -> Glycerol 3-phosphate + H+ + Hexadecenoate (n-C16:1) | periplasm | - | tesA [SBO_0397] | -
Phospholipase A1 (phosphatidylglycerol, n-C16:1) (periplasm) | H2O + Phosphatidylglycerol (dihexadec-9-enoyl, n-C16:1) -> 2-Acyl-sn-glycero-3-phosphoglycerol (n-C16:1) + H+ + Hexadecenoate (n-C16:1) | periplasm | - | pldA [SBO_3833] | -
Phospholipase A2 (phosphatidylglycerol, n-C16:1) (periplasm) | H2O + Phosphatidylglycerol (dihexadec-9-enoyl, n-C16:1) -> 1-Acyl-sn-glycero-3-phosphoglycerol (n-C16:1) + H+ + Hexadecenoate (n-C16:1) | periplasm | - | pldA [SBO_3833] | -
Lysophospholipase L1 (2-acylglycerophosphoglycerol, n-C16:1) (periplasm) | 1-Acyl-sn-glycero-3-phosphoglycerol (n-C16:1) + H2O -> Glycerophosphoglycerol + H+ + Hexadecenoate (n-C16:1) | periplasm | - | tesA [SBO_0397] | -
Cardiolipin synthase (periplasmic, n-C18:0) | 2 Phosphatidylglycerol (dioctadecanoyl, n-C18:0) <-> Cardiolipin (tetraoctadecanoyl, n-C18:0) + Glycerol | periplasm | - | cls [SBO_1818] | -
Cardiolipin hydrolase (periplasm, n-C18:0) | Cardiolipin (tetraoctadecanoyl, n-C18:0) + H2O -> H+ + 1,2-dioctadecanoyl-sn-glycerol 3-phosphate + Phosphatidylglycerol (dioctadecanoyl, n-C18:0) | periplasm | - | - | -
Phospholipase A1 (phosphatidate, n-C18:0) (periplasm) | H2O + 1,2-dioctadecanoyl-sn-glycerol 3-phosphate -> 2-octadecanoyl-sn-glycerol 3-phosphate + Octadecanoate (n-C18:0) | periplasm | 3.1.1.32 | pldA [SBO_3833] | -
Phosphatidate phosphatase (periplasmic, n-C18:0) | H2O + 1,2-dioctadecanoyl-sn-glycerol 3-phosphate -> 1,2-Diacyl-sn-glycerol (dioctadecanoyl, n-C18:0) + Phosphate | periplasm | - | pgpB [SBO_1786] | -
Phospholipase A2 (phosphatidate, n-C18:0) (periplasm) | H2O + 1,2-dioctadecanoyl-sn-glycerol 3-phosphate -> 1-octadecanoyl-sn-glycerol 3-phosphate + H+ + Octadecanoate (n-C18:0) | periplasm | 3.1.1.4 | pldA [SBO_3833] | -
Lysophospholipase L1 (2-acylglycerophosphotidate, n-C18:0) (periplasm) | 1-octadecanoyl-sn-glycerol 3-phosphate + H2O -> Glycerol 3-phosphate + H+ + Octadecanoate (n-C18:0) | periplasm | 3.1.1.5 | tesA [SBO_0397] | -
Phospholipase A1 (phosphatidylglycerol, n-C18:0) (periplasm) | H2O + Phosphatidylglycerol (dioctadecanoyl, n-C18:0) -> 2-Acyl-sn-glycero-3-phosphoglycerol (n-C18:0) + H+ + Octadecanoate (n-C18:0) | periplasm | - | pldA [SBO_3833] | -
Phospholipase A2 (phosphatidylglycerol, n-C18:0) (periplasm) | H2O + Phosphatidylglycerol (dioctadecanoyl, n-C18:0) -> 1-Acyl-sn-glycero-3-phosphoglycerol (n-C18:0) + H+ + Octadecanoate (n-C18:0) | periplasm | - | pldA [SBO_3833] | -
Lysophospholipase L1 (2-acylglycerophosphoglycerol, n-C18:0) (periplasm) | 1-Acyl-sn-glycero-3-phosphoglycerol (n-C18:0) + H2O -> Glycerophosphoglycerol + H+ + Octadecanoate (n-C18:0) | periplasm | - | tesA [SBO_0397] | -
Cardiolipin synthase (periplasmic, n-C18:1) | 2 Phosphatidylglycerol (dioctadec-11-enoyl, n-C18:1) <-> Cardiolipin (tetraoctadec-11-enoyl, n-C18:1) + Glycerol | periplasm | - | cls [SBO_1818] | -
Cardiolipin hydrolase (periplasm, n-C18:1) | Cardiolipin (tetraoctadec-11-enoyl, n-C18:1) + H2O -> H+ + 1,2-dioctadec-11-enoyl-sn-glycerol 3-phosphate + Phosphatidylglycerol (dioctadec-11-enoyl, n-C18:1) | periplasm | - | - | -
Phospholipase A1 (phosphatidate, n-C18:1) (periplasm) | H2O + 1,2-dioctadec-11-enoyl-sn-glycerol 3-phosphate -> 2-octadec-11-enoyl-sn-glycerol 3-phosphate + Octadecenoate (n-C18:1) | periplasm | - | pldA [SBO_3833] | -
Phosphatidate phosphatase (periplasmic, n-C18:1) | H2O + 1,2-dioctadec-11-enoyl-sn-glycerol 3-phosphate -> 1,2-Diacyl-sn-glycerol (dioctadec-11-enoyl, n-C18:1) + Phosphate | periplasm | - | pgpB [SBO_1786] | -
Phospholipase A2 (phosphatidate, n-C18:1) (periplasm) | H2O + 1,2-dioctadec-11-enoyl-sn-glycerol 3-phosphate -> 1-octadec-11-enoyl-sn-glycerol 3-phosphate + H+ + Octadecenoate (n-C18:1) | periplasm | - | pldA [SBO_3833] | -
Lysophospholipase L1 (2-acylglycerophosphotidate, n-C18:1) (periplasm) | 1-octadec-11-enoyl-sn-glycerol 3-phosphate + H2O -> Glycerol 3-phosphate + H+ + Octadecenoate (n-C18:1) | periplasm | - | tesA [SBO_0397] | -
Phospholipase A1 (phosphatidylglycerol, n-C18:1) (periplasm) | H2O + Phosphatidylglycerol (dioctadec-11-enoyl, n-C18:1) -> 2-Acyl-sn-glycero-3-phosphoglycerol (n-C18:1) + H+ + Octadecenoate (n-C18:1) | periplasm | - | pldA [SBO_3833] | -
Phospholipase A2 (phosphatidylglycerol, n-C18:1) (periplasm) | H2O + Phosphatidylglycerol (dioctadec-11-enoyl, n-C18:1) -> 1-Acyl-sn-glycero-3-phosphoglycerol (n-C18:1) + H+ + Octadecenoate (n-C18:1) | periplasm | - | pldA [SBO_3833] | -
Lysophospholipase L1 (2-acylglycerophosphoglycerol, n-C18:1) (periplasm) | 1-Acyl-sn-glycero-3-phosphoglycerol (n-C18:1) + H2O -> Glycerophosphoglycerol + H+ + Octadecenoate (n-C18:1) | periplasm | - | tesA [SBO_0397] | -
Phosphatidylglycerol phosphate phosphatase (periplasm, n-C14:0) | H2O + Phosphatidylglycerophosphate (ditetradecanoyl, n-C14:0) -> Phosphatidylglycerol (ditetradecanoyl, n-C14:0) + Phosphate | periplasm | - | pgpA [SBO_0312] or pgpB [SBO_1786] | -
Phosphatidylglycerol phosphate phosphatase (periplasm, n-C14:1) | H2O + Phosphatidylglycerophosphate (ditetradec-7-enoyl, n-C14:1) -> Phosphatidylglycerol (ditetradec-7-enoyl, n-C14:1) + Phosphate | periplasm | - | pgpA [SBO_0312] or pgpB [SBO_1786] | -
Phosphatidylglycerol phosphate phosphatase (periplasm, n-C16:0) | H2O + Phosphatidylglycerophosphate (dihexadecanoyl, n-C16:0) -> Phosphatidylglycerol (dihexadecanoyl, n-C16:0) + Phosphate | periplasm | 3.1.3.27 | pgpA [SBO_0312] or pgpB [SBO_1786] | -
Phosphatidylglycerol phosphate phosphatase (periplasm, n-C16:1) | H2O + Phosphatidylglycerophosphate (dihexadec-9-enoyl, n-C16:1) -> Phosphatidylglycerol (dihexadec-9-enoyl, n-C16:1) + Phosphate | periplasm | 3.1.3.27 | pgpA [SBO_0312] or pgpB [SBO_1786] | -
Phosphatidylglycerol phosphate phosphatase (periplasm, n-C18:0) | H2O + Phosphatidylglycerophosphate (dioctadecanoyl, n-C18:0) -> Phosphatidylglycerol (dioctadecanoyl, n-C18:0) + Phosphate | periplasm | 3.1.3.27 | pgpA [SBO_0312] or pgpB [SBO_1786] | -
Phosphatidylglycerol phosphate phosphatase (periplasm, n-C18:1) | H2O + Phosphatidylglycerophosphate (dioctadec-11-enoyl, n-C18:1) -> Phosphatidylglycerol (dioctadec-11-enoyl, n-C18:1) + Phosphate | periplasm | 3.1.3.27 | pgpA [SBO_0312] or pgpB [SBO_1786] | -